Candidate Homo sapiens genes, from OCR of the figure and alias matching: MAVS, TRAF6, IRF3

Caption: Hepatitis A virus suppression of type I interferon (IFN) response (green arrows indicate the related signaling pathways and T-arrows in red indicate blocking the targets). HAV 3ABC downregulates MAVS to disrupt the RIG-I and MDA5 pathways, thereby inhibiting the type I IFN response. HAV increased the expression of hsa-miR-146a-5p, thus leading to the cleavage of TRAF6.HAV 3CD can induce TRIF degradation. HAV 3Cpro cleaves nuclear factor-κB essential modulator (NEMO), the regulatory subunit for IκB kinase (IKK) that controls the NF-κB signaling pathway. HAV 2B interferes with the activity of MAVS and affects the function of IRF3 kinases.
Paper: Host Innate Immunity Against Hepatitis Viruses and Viral Immune Evasion. Chonghui Xu, et al. Front Microbiol. 2021;12:740464. PMC8598044, F1
Pathway figure: Host Innate Immunity Against Hepatitis Viruses and Viral Immune Evasion
